Organism: Pyrococcus horikoshii (strain ATCC 700860 / DSM 12428 / JCM 9974 / NBRC 100139 / OT-3)

Member: 2-dehydropantoate 2-reductase, gene PH1390, UniProt O50098, EC 1.1.1.169
  2-dehydropantoate + NADH + H(+) => (R)-pantoate + NAD(+) [RHEA:61292]
  2-dehydropantoate + NADPH + H(+) => (R)-pantoate + NADP(+) [RHEA:16233]
  Location: Cytoplasm
  Function: Catalyzes the NAD(P)H-dependent reduction of ketopantoate into pantoic acid.
  Evidence for the pathway: by similarity
Member: GTP-dependent dephospho-CoA kinase, gene PH1909, UniProt O59572, EC 2.7.1.237
  3'-dephospho-CoA + GTP = GDP + CoA + H(+) [RHEA:61156]
  Function: Catalyzes the GTP-dependent phosphorylation of the 3'-hydroxyl group of dephosphocoenzyme A to form coenzyme A (CoA).
  Evidence for the pathway: by sequence model
Member: Phosphopantetheine adenylyltransferase, gene coaD (PH0624), UniProt O58358, EC 2.7.7.3
  (R)-4'-phosphopantetheine + ATP + H(+) = 3'-dephospho-CoA + diphosphate [RHEA:19801]
  Location: Cytoplasm
  Evidence for the pathway: by sequence model
Member: L-aspartate/L-glutamate decarboxylase, gene mfnA (PH0937), UniProt O58679, EC 4.1.1.11, 4.1.1.15
  L-aspartate + H(+) = beta-alanine + CO2 [RHEA:19497] PMID:19129626
  L-glutamate + H(+) = 4-aminobutanoate + CO2 [RHEA:17785] PMID:19129626
  L-cysteate + H(+) = taurine + CO2 [RHEA:25221] PMID:19129626
  3-sulfino-L-alanine + H(+) = hypotaurine + CO2 [RHEA:16877] PMID:19129626
  Cofactors: pyridoxal 5'-phosphate
  Evidence for the pathway: by sequence model
Member: 3-methyl-2-oxobutanoate hydroxymethyltransferase, gene panB (PH0951), UniProt O58665, EC 2.1.2.11
  (6R)-5,10-methylene-5,6,7,8-tetrahydrofolate + 3-methyl-2-oxobutanoate + H2O = 2-dehydropantoate + (6S)-5,6,7,8-tetrahydrofolate [RHEA:11824]
  Cofactors: Mg(2+)
  Location: Cytoplasm
  Function: Catalyzes the reversible reaction in which hydroxymethyl group from 5,10-methylenetetrahydrofolate is transferred onto alpha-ketoisovalerate to form ketopantoate.
  Evidence for the pathway: by sequence model

Pathway: coenzyme A biosynthesis (cofactor biosynthesis) in Pyrococcus horikoshii (strain ATCC 700860 / DSM 12428 / JCM 9974 / NBRC 100139 / OT-3).
